Organism: Homo sapiens

Steps (the source gives no order):

Reaction 1: Crumbs forms a ternary complex with Pals1 and PATJ at tight junctions
The CRB3:PALS1:PATJ complex is the second major cell polarity protein complex at tight junctions (TJs) (Shin et al., 2006). The integral membrane protein CRB3 localizes to the apical domain of epithelial cells and is concentrated at TJs. CRB3 directly associates with PALS1(MPP5) which interacts with PATJ, a protein consisting of 10 PDZ domains. The interaction with CRB3 might recruit the MPP5:PATJ complex to TJs (Lemmers et al., 2002; Roh et al., 2003). Although its precise functions of the individual components have not been established, the complex is required for TJ formation, in part through the stabilization of apical and lateral components of tight junctions (Michel et al., 2005; Shin et al., 2005).
Severe acute respiratory syndrome coronavirus type 1 )SARS-CoV-1) envelope (E) protein was found to interfere with host PDZ‐dependent interactions of MPP5 (PALS1) thus affecting TJ formation (Teoh KT et al. 2010). Similar data were reported for SARS-CoV-2 E ( Toto A et al. 2020; Javorsky A et al. 2021).
Inputs: CRB3 + PATJ + MPP5 (PALS1)
Outputs: CRB3:PALS1:PATJ complex
Compartment: plasma membrane
Inhibited by: MMP5:SARS-CoV-2 E protein [endoplasmic reticulum-Golgi intermediate compartment membrane] (active unit: Ub-3xPalmC-E pentamer)
Where:
  CRB3:PALS1:PATJ complex = complex of CRB3, PATJ, MPP5 (PALS1)
  MMP5:SARS-CoV-2 E protein = complex of Ub-3xPalmC-E pentamer, MPP5 (PALS1)
  Ub-3xPalmC-E pentamer = complex of 5 Ub-3xPalmC-E
  Ub-3xPalmC-E: with palmitoylated-L-cysteine at 40, palmitoylated-L-cysteine at 43, palmitoylated-L-cysteine at 44, ubiquitinylated lysine at 63
PMID: 34117354, 16129888, 12771187, 11964389, 20861307, 15738264, 32822073, 16771626

Reaction 2: Recruitment of PAR-3:PAR-6:aPKC complex to tight junctions
PAR-3 exists in a ternary complex with aPKC and PAR-6 to form the PAR-aPKC complex (Macara, 2004; Suzuki and Ohno, 2006). This complex is critically involved in the development of Tight Junctions (TJs) from primordial spot-like Adherens Junctions (AJs) (Suzuki et al., 2002). PAR-3 directly interacts with Junctional Adhesion Molecules (JAM)-A, -B, and -C (Ebnet et al., 2001; Ebnet et al., 2004).The interaction with JAM-A might anchor the PAR-aPKC complex to TJs but might also be necessary to recruit the PAR-aPKC complex to primordial spot-like AJs where it becomes activated in response to cell-cell adhesion (reviewed in (Ebnet et al., 2008). The PAR-aPKC complex might also be physically linked to the second polarity protein complex at TJs, the CRB3-Pals1-PATJ complex through a direct interaction between PAR-6 and Pals1 (Hurd et al., 2003).
Inputs: Par3:Par6:aPKC complex [cytosol] + F11R [plasma membrane]
Outputs: JAM-A:PAR-aPKC complex [plasma membrane]
Where:
  Par3:Par6:aPKC complex = complex of PAR-6, PARD3, PRKCI
  PAR-6 = any of PARD6A, PARD6B, PARD6G
  JAM-A:PAR-aPKC complex = complex of F11R, Par3:Par6:aPKC complex
PMID: 12186943, 16525119, 11447115, 14657270, 14991002, 12953056, 12545177, 18508678

Reaction 3: Claudins create paired strands through homophilic and heterophilic cis and trans interactions
Claudins are the major cell adhesion molecules in tight junctions and are involved in regulating the paracellular flux of water-soluble molecules between adjacent cells (reviewed in (Furuse and Tsukita, 2006). Claudins create paired strands through homophilic and heterophilic cis and trans interactions. A strand of one cell associates laterally with a strand in the apposing membrane of an adjacent cell creating a paired TJ strand (Tsukita et al., 2001). The TJ strands contain aqueous pores with size and charge selectivity that are permeable to water-soluble molecules. Differences in the barrier properties in epithelia of different tissues have been explained by the expression of a unique set of claudins in a given tissue (Van Itallie and Anderson, 2006). 24 claudins were identified in humans, which allows a large number of possible combinations and specific barrier properties.
Inputs: 2 CLDN [plasma membrane]
Outputs: claudin trans-homodimer [cell junction]
Where:
  CLDN = any of CLDN12, CLDN14, CLDN15, CLDN17, CLDN18, CLDN20, CLDN22, CLDN23, CLDN9, CLDN10, CLDN11, CLDN16, CLDN19, CLDN1, CLDN2, CLDN3, CLDN4, CLDN5, CLDN6, CLDN7, CLDN8
  claudin trans-homodimer = complex of 2 Claudin
  Claudin = any of CLDN10, CLDN11, CLDN16, CLDN19, CLDN1, CLDN2, CLDN3, CLDN4, CLDN5, CLDN6, CLDN7, CLDN8, CLDN12, CLDN14, CLDN15, CLDN17, CLDN18, CLDN20, CLDN22, CLDN23, CLDN9
PMID: 11283726, 16460278, 16537104

Participating genes (30): CLDN1, CLDN10, CLDN11, CLDN12, CLDN14, CLDN15, CLDN16, CLDN17, CLDN18, CLDN19, CLDN2, CLDN20, CLDN22, CLDN23, CLDN3, CLDN4, CLDN5, CLDN6, CLDN7, CLDN8, CLDN9, CRB3, F11R, PALS1, PARD3, PARD6A, PARD6B, PARD6G, PATJ, PRKCI
Severe acute respiratory syndrome coronavirus 2 genes: E

These steps make up the pathway: Tight junction interactions
Reactome R-HSA-420029; GO: bicellular tight junction assembly (GO:0070830)

Parent pathway: Cell-cell junction organization

Tight junctions (TJs) are the most apical component of the epithelial junctional complex forming a belt-like structure at the cellular junction. When visualized by freeze-fracture electron microscopy they appear as a branched network of intramembrane strands that correspond to the sites of direct membrane contacts and that are composed of the integral membrane claudin proteins. The TJs act as a primary barrier to the diffusion of solutes through the paracellular space (barrier function) (Tsukita et al., 2001). They also prevent the intermixing of intramembrane proteins and lipids and thus create a boundary between the apical and the basolateral membrane domains of polarized epithelial cells (fence function) (Tsukita et al., 2001). Interestingly, the fence function seems not to depend on TJ strands (Umeda et al., 2006). Recents evidence indicates that the TJs also participate in signal transduction mechanisms which regulate cell proliferation and morphogenesis (Matter and Balda, 2003; Matter and Balda, 2007). This module describes the major molecular interactions responsible for the formation of TJ strands and for the rectruitment of the PAR-3-PKC-PAR-6 and CRB3-Pals1-PATJ complexes that function in tight junction formation (Ebnet, 2008).
PMID: 18365233, 11283726, 16923393, 12612641, 17452622